Nitrogen Metabolism in Escherichia coli UM146
Subsystem of iUMN146_1321, a genome-scale metabolic model of Escherichia coli UM146. It holds 9 reactions and 14 genes.

1. Allantoinase, EC 3.5.2.5
   Allantoin + H2O → Allantoate + H+  (cytosol)
   Genes: UM146_14800

2. NADH:flavorubredoxin oxidoreductase, EC 1.7.1.14
   H+ + NADH + 2 Nitric oxide → H2O + Nitrous oxide + NAD+  (cytosol)
   Genes: UM146_03040 and UM146_03035

3. Nitrate reductase (Ubiquinol-8)
   Nitrate [periplasm] + Ubiquinol-8 [cytosol] → H2O [periplasm] + Nitrite [periplasm] + Ubiquinone-8 [cytosol]
   Genes: (napB [UM146_05790] and UM146_05775) and UM146_05795 and napG [UM146_05780] and napH [UM146_05785]

4. Nitrite Reductase (Ubiquinole-8, periplasm)
   2 H+ [periplasm] + Nitrite [periplasm] + 3 Ubiquinol-8 [cytosol] → 2 H2O [periplasm] + Ammonium [periplasm] + 3 Ubiquinone-8 [cytosol]
   Genes: nrfA [UM146_20545] and UM146_20550 and UM146_20555 and UM146_20560

5. Nitrite Reductase (Menaquinole-8, periplasm)
   2 H+ [periplasm] + 3 Menaquinol 8 [cytosol] + Nitrite [periplasm] → 2 H2O [periplasm] + 3 Menaquinone 8 [cytosol] + Ammonium [periplasm]
   Genes: nrfA [UM146_20545] and UM146_20550 and UM146_20555 and UM146_20560

6. Nitrate reductase (Menaquinol-8) (periplasm), EC 1.7.99.4
   Menaquinol 8 [cytosol] + Nitrate [periplasm] → H2O [periplasm] + Menaquinone 8 [cytosol] + Nitrite [periplasm]
   Genes: (napB [UM146_05790] and UM146_05775) and UM146_05795

7. Nitric oxide dioxygenase, EC 1.14.12.17
   NADH + 2 Nitric oxide + 2 O2 → H+ + NAD+ + 2 Nitrate  (cytosol)
   Genes: UM146_03960

8. Nitric oxide dioxygenase, EC 1.14.12.17
   NADPH + 2 Nitric oxide + 2 O2 → H+ + NADP+ + 2 Nitrate  (cytosol)
   Genes: UM146_03960

9. Ureidoglycolate hydrolase, EC 3.5.3.19, 3.5.1.116
   H2O + 2 H+ + (-)-Ureidoglycolate → CO2 + Glyoxylate + 2 Ammonium  (cytosol)
   Genes: UM146_14830